Organism: Rhizobium johnstonii (strain DSM 114642 / LMG 32736 / 3841) (Rhizobium leguminosarum bv. viciae)

Member: Formate--tetrahydrofolate ligase, gene fhs (RL3525), UniProt Q1MDG4, EC 6.3.4.3
  (6S)-5,6,7,8-tetrahydrofolate + formate + ATP = (6R)-10-formyltetrahydrofolate + ADP + phosphate [RHEA:20221]
  Evidence for the pathway: by sequence model
Member: Bifunctional protein FolD, gene folD (RL0743), UniProt Q1MLB6, EC 1.5.1.5, 3.5.4.9
  (6R)-5,10-methylene-5,6,7,8-tetrahydrofolate + NADP(+) = (6R)-5,10-methenyltetrahydrofolate + NADPH [RHEA:22812]
  (6R)-5,10-methenyltetrahydrofolate + H2O = (6R)-10-formyltetrahydrofolate + H(+) [RHEA:23700]
  Evidence for the pathway: by sequence model
Member: Serine hydroxymethyltransferase, gene glyA (RL1620), UniProt Q1MIU5, EC 2.1.2.1
  (6R)-5,10-methylene-5,6,7,8-tetrahydrofolate + glycine + H2O = (6S)-5,6,7,8-tetrahydrofolate + L-serine [RHEA:15481]
  Cofactors: pyridoxal 5'-phosphate
  Location: Cytoplasm
  Function: Catalyzes the reversible interconversion of serine and glycine with tetrahydrofolate (THF) serving as the one-carbon carrier. This reaction serves as the major source of one-carbon groups required for the biosynthesis of purines, thymidylate, methionine, and other important biomolecules. Also exhibits THF-independent aldolase activity toward beta-hydroxyamino acids, producing glycine and aldehydes, via a retro-aldol mechanism.
  Evidence for the pathway: by sequence model

Pathway: tetrahydrofolate interconversion (one-carbon metabolism) in Rhizobium johnstonii (strain DSM 114642 / LMG 32736 / 3841) (Rhizobium leguminosarum bv. viciae).
